Pathway figure: Bone-targeting exosome nanoparticles activate Keap1 / Nrf2 / GPX4 signaling pathway to induce ferroptosis in osteosarcoma cells
Paper: Bone-targeting exosome nanoparticles activate Keap1 / Nrf2 / GPX4 signaling pathway to induce ferroptosis in osteosarcoma cells. Wenkai Chen, et al. J Nanobiotechnology. 2023;21(22):355. PMC10541697, F8

Caption: Schematic illustration of BT-EXO-CAP activated Keap1 / Nrf2 / GPX4 signaling pathway leading to ferroptosis in OS cells
